ZDB-PUB-180802-10
Organism: Danio rerio
Type: Gene Ontology causal activity model
Gene products: tbx1

Activities:
1. activity of tbx1 [PMID 3006798]
   is causally upstream of or within pharyngeal system development [PMID 30067987]